Defb6 (MGI:MGI:2151044)
GO-CAM causal activity model. Organism: Mus musculus.

Annotated activities:
- Defb6 acts causally upstream of or within defense response to Gram-negative bacterium [PMID 12193721]